MNXR131133: protein-S-isoprenylcysteine O-methyltransferase

Reaction: S-adenosyl-L-homocysteine + S-all-trans-Geranylgeranyl-Leu-Ala-Arg-Tyr-Lys-Cys methyl ester = (S)-S-adenosyl-L-methionine + S-all-trans-Geranylgeranyl-Leu-Ala-Arg-Tyr-Lys-Cys
Not balanced or not checked.
Compounds:
- S-adenosyl-L-homocysteine (MNXM1102167; chebi:57856), C14H20N6O5S, charge 0, SMILES NC1=NC=NC2=C1N=CN2[C@@H]1O[C@H](CSCC[C@H]([NH3+])C(=O)[O-])[C@@H](O)[C@H]1O
- S-all-trans-Geranylgeranyl-Leu-Ala-Arg-Tyr-Lys-Cys methyl ester (MNXM169054; sabiorkM:27442)
- (S)-S-adenosyl-L-methionine (MNXM1363766; chebi:142094), C15H23N6O5S, charge 1, SMILES C[S@@+](CC[C@H]([NH3+])C(=O)[O-])C[C@H]1O[C@@H](N2C=NC3=C2N=CN=C3N)[C@H](O)[C@@H]1O
- S-all-trans-Geranylgeranyl-Leu-Ala-Arg-Tyr-Lys-Cys (MNXM169053; sabiorkM:27443)
EC numbers: 2.1.1.100 (protein-S-isoprenylcysteine O-methyltransferase)

The same reaction in each source database:
- SABIO-RK 12177: S-Adenosyl-L-methionine + S-all-trans-Geranylgeranyl-Leu-Ala-Arg-Tyr-Lys-Cys = S-Adenosyl-L-homocysteine + S-all-trans-Geranylgeranyl-Leu-Ala-Arg-Tyr-Lys-Cys methyl ester
